Curated chemical-gene interactions, Comparative Toxicogenomics Database
Organism: Homo sapiens

Interactions in context:
- the compound inhibits the reaction [bisphenol A results in increased expression of ACACA mRNA] (PMID 27014939)
- the compound inhibits the reaction [bisphenol A results in increased expression of FASN mRNA] (PMID 27014939)
- the compound inhibits the reaction [bisphenol A results in increased expression of SREBF1 mRNA] (PMID 27014939)

Effects on cell and tissue processes:
- the compound inhibits the reaction [anandamide results in increased neutral lipid biosynthetic process], in Hepatocytes, Cell Line, Transformed (PMID 27014939)
- the compound inhibits the reaction [bisphenol A results in increased neutral lipid biosynthetic process], in Hepatocytes, Cell Line, Transformed (PMID 27014939)

Compound: N-piperidinyl-(8-chloro-1-(2,4-dichlorophenyl)-1,4,5,6-tetrahydrobenzo(6,7)cyclohepta(1,2-c)pyrazole-3-carboxamide) (MeSH C475771)
